Organism: Homo sapiens

Receptors in cell-cell communication lists:
- GABBR1 (Gamma-aminobutyric acid type B receptor subunit 1): listed by CellPhoneDB v5; Signaling by GABA; ligand-receptor
- GABBR2 (Gamma-aminobutyric acid type B receptor subunit 2): listed by CellPhoneDB v5; Signaling by GABA; ligand-receptor
- GABRA1+GABRB2: listed by CellPhoneDB v5; Signaling by GABA; ligand-receptor
- GABRA1+GABRB2+GABRD: listed by CellPhoneDB v5; Signaling by GABA; ligand-receptor
- GABRA1+GABRB2+GABRG2: listed by CellPhoneDB v5; Signaling by GABA; ligand-receptor
- GABRA1+GABRB3: listed by CellPhoneDB v5; Signaling by GABA; ligand-receptor
- GABRA1+GABRB3+GABRG2: listed by CellPhoneDB v5; Signaling by GABA; ligand-receptor
- GABRA2+GABRB3+GABRG2: listed by CellPhoneDB v5; Signaling by GABA; ligand-receptor
- GABRA3+GABRB3+GABRE: listed by CellPhoneDB v5; Signaling by GABA; ligand-receptor
- GABRA3+GABRB3+GABRG2: listed by CellPhoneDB v5; Signaling by GABA; ligand-receptor
- GABRA3+GABRB3+GABRQ: listed by CellPhoneDB v5; Signaling by GABA; ligand-receptor
- GABRA4+GABRB2+GABRD: listed by CellPhoneDB v5; Signaling by GABA; ligand-receptor
- GABRA4+GABRB3+GABRD: listed by CellPhoneDB v5; Signaling by GABA; ligand-receptor
- GABRA4+GABRB3+GABRG2: listed by CellPhoneDB v5; Signaling by GABA; ligand-receptor
- GABRA5+GABRB3+GABRG2: listed by CellPhoneDB v5; Signaling by GABA; ligand-receptor
- GABRA6+GABRB3+GABRD: listed by CellPhoneDB v5; Signaling by GABA; ligand-receptor
- GABRA6+GABRB3+GABRG2: listed by CellPhoneDB v5; Signaling by GABA; ligand-receptor

Ligand: GABA (made or released through SLC6A13+GAD1)